OR1C1: pathway-derived functional interactions
Reactome functional interaction network. Organism: Homo sapiens.

OR1C1 is functionally linked, without direction, to [same complex, shared input] GNAL, GNB1, GNG13.